Possible Homo sapiens genes, matched automatically to the figure's text: TGFB1, TGFB2, TGFB3, MYC, CD8A, CD8B, PDCD1, CD274

Caption: ncRNAs as potential targets for immunotherapies. a TGFβ represents one of the most significant immune barriers imposed by tumors. In the tumor microenvironment, TGFβ establishes immunosuppression via the c-Myc/miR-23a/Blimp-1 axis. In engineered cytotoxic CD8+ T lymphocytes blockade of miR-23a restores adoptive T cell transfer therapy. b Immune-checkpoint proteins, such as PD-1 and its ligand PD-L1, can tightly regulate the activation or repression of the functions of T cells and influence the cancer immune response. The most relevant ncRNAs invovled in regulating the PD-1/PD-L1 pathway are included in Fig. 3b
Paper: Noncoding RNAs in cancer immunity: functions, regulatory mechanisms, and clinical application. Le Zhang, et al. Mol Cancer. 2020;19:48. PMC7050126, Fig. 3
Pathway figure: ncRNAs as potential targets for immunotherapies
